phosphoglucomutase (PGM, UniProt Q9SCY0)

Organism: Arabidopsis thaliana
Cofactors: Magnesium
EC: 5.4.2.2

Function:
Phosphoglucomutase is an enzyme in the chloroplast that catalyzes a reaction in D-Galactose Degradation (Leloir pathway) whereby alpha-D-glucopyranose 1-phosphate is converted into D-glucopyranose 6-phosphate. It requires magnesium ion as a cofactor.

Reactions catalysed:
Glucose 1-phosphate <=> Glucose 6-phosphate